HexR regulon
Polaromonas sp. JS666, RegPrecise 3

Biological process: Central carbohydrate metabolism
Effector: 2-keto-3-deoxy-6-phosphogluconate
Regulator family: RpiR
Regulator locus tag: Bpro_0750
Regulog: HexR - Comamonadaceae
Regulator type: Transcription factor
Regulation mode: repressor (activator)
Size: 6 genes in 4 operons
Method: comparative genomics reconstruction; positions are relative to the first gene's start codon

Regulated operons:
Operon zwf
  Site: GTGAAACTAAATTACAA at -74 (score 5.5)
  zwf (Bpro_0751): Glucose-6-phosphate 1-dehydrogenase (EC 1.1.1.49)
Operon edd-eda
  Site: CCGTAATAAAGTTACAT at -34 (score 4.7)
  edd (Bpro_3551): Phosphogluconate dehydratase (EC 4.2.1.12)
  eda (Bpro_3550): 2-dehydro-3-deoxyphosphogluconate aldolase (EC 4.1.2.14)
Operon tal-pgi
  Site: TTGTAATTTAGTTTCAC at -95 (score 4.1)
  tal (Bpro_0752): Transaldolase (EC 2.2.1.2)
  pgi (Bpro_0753): Glucose-6-phosphate isomerase (EC 5.3.1.9)
Operon pykA
  Site: CGGGAACTAAATTACAG at -26 (score 5)
  pykA (Bpro_4634): Pyruvate kinase (EC 2.7.1.40)
